PIGL (Homo sapiens): relations recorded in KEGG
The pairs below are inferred automatically from reactions and complexes. Any citations are for those, not for the pair itself.

PIGL catalyses a step that follows the step catalysed by ACHE; ACOT12; ACYP2; AMDHD2; ASPA; BCHE.